Target: SLC25A28
Organism: Homo sapiens
Identifier: Q96A46
Protein name: Mitoferrin-2

Regulation collected from pathway and interaction resources:
- MYC (Myc proto-oncogene protein) induces transcription of SLC25A28 [DoRothEA-A, HTRI, HTRIdb, RegNetwork, TRED, DoRothEA confidence A; PMID 12747840]
- STAT6 (Signal transducer and activator of transcription 6) regulates transcription of SLC25A28 [PAZAR; PMID 21828071]

Intercellular roles and location: intracellular, receptor, transmembrane